PIWIL4 (piwi like RNA-mediated gene silencing 4)
Homo sapiens, CollecTRI2

Regulator class: candidate transcription cofactor
Content: signed links from curated resources and from text mining of abstracts (ExTRI2); counts in brackets are statements of an increase or a decrease

Activated targets (11):
- BMP2 (bone morphogenetic protein 2): ExTRI2; PMID 34645714
- CDH2 (cadherin 2): ExTRI2; PMID 30226541
- DDIT3 (DNA damage inducible transcript 3): ExTRI2; PMID 30401887
- NLGN3 (neuroligin 3): ExTRI2; PMID 32372724
- OTX2 (orthodenticle homeobox 2): ExTRI2 (3 up, 0 down); PMID 28861107
- PCNA (proliferating cell nuclear antigen): ExTRI2; PMID 28861107
- PMAIP1 (phorbol-12-myristate-13-acetate-induced protein 1): ExTRI2; PMID 30401887
- PTN (pleiotrophin): ExTRI2; PMID 32372724
- TGFB1 (transforming growth factor beta 1): ExTRI2; PMID 30145353, 26957540
- VEGFA (vascular endothelial growth factor A): ExTRI2 (2 up, 0 down); PMID 30145353, 27058823, 36934857
- VIM (vimentin): ExTRI2; PMID 30226541

Repressed targets (14):
- CAT (catalase): ExTRI2; PMID 35074406
- CDKN2A (cyclin dependent kinase inhibitor 2A): ExTRI2 (1 up, 1 down); PMID 22483988, 17544373, 28861107
- CLDN1 (claudin 1): ExTRI2; PMID 28025795
- FTH1 (ferritin heavy chain 1): ExTRI2 (0 up, 2 down); PMID 30102404
- GPX1 (glutathione peroxidase 1): ExTRI2; PMID 35074406
- GPX4 (glutathione peroxidase 4): ExTRI2; PMID 35074406
- MMP2 (matrix metallopeptidase 2): ExTRI2; PMID 35074406
- MMP9 (matrix metallopeptidase 9): ExTRI2; PMID 27058823, 35074406
- NANOG (Nanog homeobox): ExTRI2; PMID 28861107
- PARP10 (poly(ADP-ribose) polymerase family member 10): ExTRI2; PMID 33020597
- SOD1 (superoxide dismutase 1): ExTRI2; PMID 35074406
- SOD2 (superoxide dismutase 2): ExTRI2; PMID 35074406
- TJP1 (tight junction protein 1): ExTRI2; PMID 28025795
- TP53 (tumor protein p53): ExTRI2; PMID 22483988

Targets with no sign in the literature, given a positive sign by the database's default rules (11):
- SNAI2 (snail family transcriptional repressor 2): ExTRI2; PMID 27058823
- ACTA1 (actin alpha 1, skeletal muscle): ExTRI2; PMID 30145353
- POU5F1 (POU class 5 homeobox 1): ExTRI2; PMID 28861107
- BCL2L1 (BCL2 like 1): ExTRI2; PMID 27058823
- BCL2 (BCL2 apoptosis regulator): ExTRI2; PMID 27058823
- CDH1 (cadherin 1): ExTRI2; PMID 30145353
- CCND1 (cyclin D1): ExTRI2; PMID 27058823
- GSTP1 (glutathione S-transferase pi 1): ExTRI2; PMID 31837464
- STAT3 (signal transducer and activator of transcription 3): ExTRI2; PMID 27058823
- CD1A (CD1a molecule): ExTRI2; PMID 26755820
- CASP3 (caspase 3): ExTRI2; PMID 27058823
